anabaseine
Rattus norvegicus, Comparative Toxicogenomics Database, MeSH C091713

Interactions in context:
- anabaseine inhibits the reaction [iodo-alpha-bungarotoxin binds to CHRNA7 protein] (PMID 19448648)
